detoxification of reactive carbonyls in chloroplasts

Organism: Arabidopsis thaliana
Source: AraCyc PMN 17

Reactions in order:
1. acrolein + NADPH + H+ => allyl alcohol + NADP+ (EC 1.1.1.54; ALLYL-ALCOHOL-DEHYDROGENASE-RXN)
   enzyme: allyl-alcohol dehydrogenase, encoded by AT5G62420, AT1G65560, AT3G53880, AT2G37790
   enzyme: acrolein aldehyde reductase, encoded by AKR4C9 (AT2G37770); located in chloroplast; evidence: PMID 19616008, 21169366. Note: ChlAKR / AKR4C9 is an NADPH-dependent aldo-keto reductase that can act on a wide range of substrates in vitro, including sugars, steroids, and aromatic and aliphatic aldehydes [PMID 19616008]. The enzyme could act both to reduce and oxidize compounds. For example, it reduced several carbonyls (C3, C17. C20) and oxidized hydroxyl group (C17) on ketosteroids [PMID 19616008]. When tested against saturated and unsaturated aldehydes and ketones in a separate study, it only showed activity with aldehydes [PMID 21169366]. Some representative reactions catalyzed by this enzyme in vitro are shown, but, many other substrates have not been depicted. GFP-tagged AKR localizes to the chloroplast where where this enzyme likely helps to maintain the photosynthetic process by detoxifying reactive carbonyls formed during lipid peroxidation [PMID 21169366]. It may cooperate with other enzymes in that organelle, including AOR and the ChlADRs, such as AT1G54870, which share some over-lapping substrates. In general, AKR might have higher efficiency for reducing the aldehyde group of most substrates compared to the ChlADRs [PMID 21169366]. Interestingly, in vitro this protein is also able to reduce methylglyoxal, an α-dicarbonyl compound that may be produced during glycolysis, fatty acid metabolism, and protein metabolism [PMID 21169366]. Transcript levels for this enzyme rise in response to a number of stresses, including osmotic and oxidative stress [PMID 19616008]. To date, the precise enzymatic reaction, or suite of reactions, catalyzed by AKR4C9 in planta have not been determined, but, there is evidence that this enzyme plays a detoxifying role in periods of stress.
2. acrolein + NADPH + H+ => 1-propanal + NADP+ (EC 1.3.1; RXN-12281)
   enzyme: acrolein reductase, encoded by AOR (AT1G23740); evidence: PMID 21169366. Note: AOR is an alkenal/one oxidoreductase that acts on compounds with unsaturated αβ-carbonyls. The activity of this enzyme with a number of substrates was demonstrated in vitro using a truncated form of the protein that lacked approximately 80 of the first amino acids. This portion of the protein is variable between family members and likely encodes an N-terminal transit peptide for directing AOR to the chloroplast. AOR shows a preference for reducing the double bonds in small carbonyl compounds, especially in αβ-unsaturated ketones [PMID 21169366, 18633119]. AOR likely plays a role in detoxifying reactive carbonyls formed during lipid peroxidation to help protect the photosynthetic process [PMID 21169366]. Although it can act on a number of the short chain carbonyls that might damage biomolecules, such as acetoin and trans-4-hexen-3-one, it does not act on a number of other compounds, such as trans-2-hexenal, which must be detoxified by other enzymes, such as ChlAKR and ChlADR [PMID 21169366]. Arabidopsis possesses an enzyme with some overlapping actvity, AtAER, but, it belongs to a different tree in the medium-chain dehydrogenase / reductase superfamily and it localizes to the cytosol and nucleus [PMID 21169366, 16299173].
3. H+ + methylglyoxal + NADPH => hydroxyacetone + NADP+ (EC 1.1.1.21; RXN0-4281)
   enzyme: methylglyoxal reductase, encoded by AT1G54870; evidence: PMID 21169366. Note: ChlADR is an aldehyde reductase (ADR) that catalyzes the reduction of the carbonyl groups on saturated and alpha,beta-unsaturated aldehydes with 5 or more carbons in vitro. It is a member of the short-chain dehydrogenase/reductase (SDR) family of proteins [PMID 21169366]. The N-terminal region of this protein directs GFP to the chloroplast where where ChlADR likely helps to maintain the photosynthetic process by detoxifying reactive carbonyls formed during lipid peroxidation [PMID 21169366]. Interestingly, in vitro this protein is also able to reduce cis-3-hexenal, a major plant volatile compound that contributes to green leaf odor, as well as methylglyoxal, an α-dicarbonyl compound that is produced during glycolysis, fatty acid metabolism, and protein metabolism [PMID 21169366]. A second chloroplastic ADR as well as two cytosolic ADRs (SDR2 and SDR1) in Arabidopsis thaliana col with similar enzymatic activity have also been characterized [PMID 21169366].
   enzyme: methylglyoxal reductase, encoded by SDR2 (AT2G24190); evidence: PMID 21169366. Note: CytADR is an aldehyde reductase (ADR) that catalyzes the reduction of the carbonyl groups on saturated and alpha,beta-unsaturated aldehydes with 5 or more carbons in vitro. It is a member of the short-chain dehydrogenase/reductase (SDR) family of proteins [PMID 21169366]. It is believed that this enzyme localizes to the cytosol like the closely-related ADR protein where they likely help to detoxify reactive carbonyls [PMID 21169366]. Interestingly, in vitro this protein is also able to reduce methylglyoxal, an α-dicarbonyl compound that may be produced during glycolysis, fatty acid metabolism, and protein metabolism [PMID 21169366]. Two chloroplastic (AT1G54870 and ChlADR) as well as a second cytosolic ADR in Arabidopsis thaliana with similar enzymatic activity have also been characterized [PMID 21169366].
   enzyme: methylglyoxal reductase, encoded by ChlADR (AT3G04000); evidence: PMID 21169366. Note: ChlADR is an aldehyde reductase (ADR) that catalyzes the reduction of the carbonyl groups on saturated and alpha,beta-unsaturated aldehydes with 5 or more carbons in vitro. It is a member of the short-chain dehydrogenase/reductase (SDR) family of proteins [PMID 21169366]. The N-terminal region of this protein directs GFP to the chloroplast where where ChlADR likely helps to maintain the photosynthetic process by detoxifying reactive carbonyls formed during lipid peroxidation [PMID 21169366]. Interestingly, in vitro this protein is also able to reduce (3Z)-hexenal, a major plant volatile compound that contributes to green leaf odor, as well as methylglyoxal, an α-dicarbonyl compound that is produced during glycolysis, fatty acid metabolism, and protein metabolism [PMID 21169366]. A second chloroplastic ADR as well as two cytosolic ADRs (SDR2 and SDR1) in Arabidopsis thaliana with similar enzymatic activity have also been characterized [PMID 21169366].
   enzyme: methylglyoxal reductase, encoded by AKR4C9 (AT2G37770); located in chloroplast; evidence: PMID 19616008, 21169366. Note: ChlAKR / AKR4C9 is an NADPH-dependent aldo-keto reductase that can act on a wide range of substrates in vitro, including sugars, steroids, and aromatic and aliphatic aldehydes [PMID 19616008]. The enzyme could act both to reduce and oxidize compounds. For example, it reduced several carbonyls (C3, C17. C20) and oxidized hydroxyl group (C17) on ketosteroids [PMID 19616008]. When tested against saturated and unsaturated aldehydes and ketones in a separate study, it only showed activity with aldehydes [PMID 21169366]. Some representative reactions catalyzed by this enzyme in vitro are shown, but, many other substrates have not been depicted. GFP-tagged AKR localizes to the chloroplast where where this enzyme likely helps to maintain the photosynthetic process by detoxifying reactive carbonyls formed during lipid peroxidation [PMID 21169366]. It may cooperate with other enzymes in that organelle, including AOR and the ChlADRs, such as AT1G54870, which share some over-lapping substrates. In general, AKR might have higher efficiency for reducing the aldehyde group of most substrates compared to the ChlADRs [PMID 21169366]. Interestingly, in vitro this protein is also able to reduce methylglyoxal, an α-dicarbonyl compound that may be produced during glycolysis, fatty acid metabolism, and protein metabolism [PMID 21169366]. Transcript levels for this enzyme rise in response to a number of stresses, including osmotic and oxidative stress [PMID 19616008]. To date, the precise enzymatic reaction, or suite of reactions, catalyzed by AKR4C9 in planta have not been determined, but, there is evidence that this enzyme plays a detoxifying role in periods of stress.
   enzyme: aldose reductase, encoded by AT4G13180, AT3G03980
   enzyme: methylglyoxal reductase, encoded by AKR4C8 (AT2G37760); located in cytosol; evidence: PMID 19616008. Note: AKR4C8 is an NADPH-dependent aldo-keto reductase that can act on a wide range of substrates in vitro, including steroids and aromatic and aliphatic aldehydes [PMID 19616008]. AKR4C8 could act both to reduce and oxidize compounds. For example, it reduced several carbonyls (C3, C17) and oxidized a hydroxyl group (C17) on ketosteroids [PMID 19616008]. Some representative reactions catalyzed by this enzyme in vitro are shown, but, several other substrates have not been depicted. Unlike its closely related homolog AKR4C9, this enzyme did not act on sugars, but, interestingly, in vitro AKR4C8 was able to reduce methylglyoxal, an α-dicarbonyl compound that may be produced during glycolysis, fatty acid metabolism, and protein metabolism [PMID 19616008]. Transcript levels for this enzyme rise in response to a number of stresses, including osmotic and oxidative stress [PMID 19616008]. To date, the precise enzymatic reaction, or suite of reactions, catalyzed by AKR4C8 in planta have not been determined, but, there is evidence that this enzyme plays a detoxifying role in periods of stress.
4. (3Z)-hexenal + NADPH + H+ => (3Z)-hex-3-en-1-ol + NADP+ (EC 1.1.1; RXN-12300)
   enzyme: cis-3-hexenal reductase, encoded by AT1G54870; evidence: PMID 21169366. Note: ChlADR is an aldehyde reductase (ADR) that catalyzes the reduction of the carbonyl groups on saturated and alpha,beta-unsaturated aldehydes with 5 or more carbons in vitro. It is a member of the short-chain dehydrogenase/reductase (SDR) family of proteins [PMID 21169366]. The N-terminal region of this protein directs GFP to the chloroplast where where ChlADR likely helps to maintain the photosynthetic process by detoxifying reactive carbonyls formed during lipid peroxidation [PMID 21169366]. Interestingly, in vitro this protein is also able to reduce cis-3-hexenal, a major plant volatile compound that contributes to green leaf odor, as well as methylglyoxal, an α-dicarbonyl compound that is produced during glycolysis, fatty acid metabolism, and protein metabolism [PMID 21169366]. A second chloroplastic ADR as well as two cytosolic ADRs (SDR2 and SDR1) in Arabidopsis thaliana col with similar enzymatic activity have also been characterized [PMID 21169366].
   enzyme: cis-3-hexenal reducatase, encoded by ChlADR (AT3G04000); evidence: PMID 21169366. Note: ChlADR is an aldehyde reductase (ADR) that catalyzes the reduction of the carbonyl groups on saturated and alpha,beta-unsaturated aldehydes with 5 or more carbons in vitro. It is a member of the short-chain dehydrogenase/reductase (SDR) family of proteins [PMID 21169366]. The N-terminal region of this protein directs GFP to the chloroplast where where ChlADR likely helps to maintain the photosynthetic process by detoxifying reactive carbonyls formed during lipid peroxidation [PMID 21169366]. Interestingly, in vitro this protein is also able to reduce (3Z)-hexenal, a major plant volatile compound that contributes to green leaf odor, as well as methylglyoxal, an α-dicarbonyl compound that is produced during glycolysis, fatty acid metabolism, and protein metabolism [PMID 21169366]. A second chloroplastic ADR as well as two cytosolic ADRs (SDR2 and SDR1) in Arabidopsis thaliana with similar enzymatic activity have also been characterized [PMID 21169366].
   enzyme: enzyme, encoded by AT4G13180, AT3G03980
5. (E)-2-hexenal + NADPH + H+ <=> (E)-2-hexenol + NADP+ (EC 1.1.1.2; RXN-12299)
   enzyme: trans-2-hexenal reductase, encoded by AT1G54870; evidence: PMID 21169366. Note: ChlADR is an aldehyde reductase (ADR) that catalyzes the reduction of the carbonyl groups on saturated and alpha,beta-unsaturated aldehydes with 5 or more carbons in vitro. It is a member of the short-chain dehydrogenase/reductase (SDR) family of proteins [PMID 21169366]. The N-terminal region of this protein directs GFP to the chloroplast where where ChlADR likely helps to maintain the photosynthetic process by detoxifying reactive carbonyls formed during lipid peroxidation [PMID 21169366]. Interestingly, in vitro this protein is also able to reduce cis-3-hexenal, a major plant volatile compound that contributes to green leaf odor, as well as methylglyoxal, an α-dicarbonyl compound that is produced during glycolysis, fatty acid metabolism, and protein metabolism [PMID 21169366]. A second chloroplastic ADR as well as two cytosolic ADRs (SDR2 and SDR1) in Arabidopsis thaliana col with similar enzymatic activity have also been characterized [PMID 21169366].
   enzyme: trans-2-hexenal reductase, encoded by SDR2 (AT2G24190); evidence: PMID 21169366. Note: CytADR is an aldehyde reductase (ADR) that catalyzes the reduction of the carbonyl groups on saturated and alpha,beta-unsaturated aldehydes with 5 or more carbons in vitro. It is a member of the short-chain dehydrogenase/reductase (SDR) family of proteins [PMID 21169366]. It is believed that this enzyme localizes to the cytosol like the closely-related ADR protein where they likely help to detoxify reactive carbonyls [PMID 21169366]. Interestingly, in vitro this protein is also able to reduce methylglyoxal, an α-dicarbonyl compound that may be produced during glycolysis, fatty acid metabolism, and protein metabolism [PMID 21169366]. Two chloroplastic (AT1G54870 and ChlADR) as well as a second cytosolic ADR in Arabidopsis thaliana with similar enzymatic activity have also been characterized [PMID 21169366].
   enzyme: trans-2-hexenal reducatase, encoded by ChlADR (AT3G04000); evidence: PMID 21169366. Note: ChlADR is an aldehyde reductase (ADR) that catalyzes the reduction of the carbonyl groups on saturated and alpha,beta-unsaturated aldehydes with 5 or more carbons in vitro. It is a member of the short-chain dehydrogenase/reductase (SDR) family of proteins [PMID 21169366]. The N-terminal region of this protein directs GFP to the chloroplast where where ChlADR likely helps to maintain the photosynthetic process by detoxifying reactive carbonyls formed during lipid peroxidation [PMID 21169366]. Interestingly, in vitro this protein is also able to reduce (3Z)-hexenal, a major plant volatile compound that contributes to green leaf odor, as well as methylglyoxal, an α-dicarbonyl compound that is produced during glycolysis, fatty acid metabolism, and protein metabolism [PMID 21169366]. A second chloroplastic ADR as well as two cytosolic ADRs (SDR2 and SDR1) in Arabidopsis thaliana with similar enzymatic activity have also been characterized [PMID 21169366].
   enzyme: trans-2-hexenal reductase, encoded by AKR4C9 (AT2G37770); located in chloroplast; evidence: PMID 19616008, 21169366. Note: ChlAKR / AKR4C9 is an NADPH-dependent aldo-keto reductase that can act on a wide range of substrates in vitro, including sugars, steroids, and aromatic and aliphatic aldehydes [PMID 19616008]. The enzyme could act both to reduce and oxidize compounds. For example, it reduced several carbonyls (C3, C17. C20) and oxidized hydroxyl group (C17) on ketosteroids [PMID 19616008]. When tested against saturated and unsaturated aldehydes and ketones in a separate study, it only showed activity with aldehydes [PMID 21169366]. Some representative reactions catalyzed by this enzyme in vitro are shown, but, many other substrates have not been depicted. GFP-tagged AKR localizes to the chloroplast where where this enzyme likely helps to maintain the photosynthetic process by detoxifying reactive carbonyls formed during lipid peroxidation [PMID 21169366]. It may cooperate with other enzymes in that organelle, including AOR and the ChlADRs, such as AT1G54870, which share some over-lapping substrates. In general, AKR might have higher efficiency for reducing the aldehyde group of most substrates compared to the ChlADRs [PMID 21169366]. Interestingly, in vitro this protein is also able to reduce methylglyoxal, an α-dicarbonyl compound that may be produced during glycolysis, fatty acid metabolism, and protein metabolism [PMID 21169366]. Transcript levels for this enzyme rise in response to a number of stresses, including osmotic and oxidative stress [PMID 19616008]. To date, the precise enzymatic reaction, or suite of reactions, catalyzed by AKR4C9 in planta have not been determined, but, there is evidence that this enzyme plays a detoxifying role in periods of stress.
   enzyme: trans-hexenal reductase, encoded by SDR1 (AT3G61220); located in cytosol; evidence: PMID 18599651, 21169366. Note: CytADR/SDR1 is an aldehyde reductase (ADR) that catalyzes the reduction of the carbonyl groups on saturated and alpha,beta-unsaturated aldehydes with 5 or more carbons in vitro. It also shows some in vitro reductase activity against menthone and dehydrogenase activity with neomenthol, however, these compounds are not likely to represent physiological substrates because they may not occur naturally in Arabidopsis thaliana [PMID 18599651]. CytADR is a member of the short-chain dehydrogenase/reductase (SDR) family of proteins [PMID 21169366]. When expressed in E.coli, this enzyme can be purified as a monomer [PMID 18599651]. GFP-tagged CytADR appears to localize to the cytoplasm where it likely helps to detoxify reactive carbonyls [PMID 21169366]. The enzyme might also play a role in various plant defense responses based on the aberrant phenotypes of sdr1 mutant plants [PMID 18599651]. Two chloroplastic ADRs, AT1G54870 and ChlADR, as well as a second putative cytosolic ADR in Arabidopsis thaliana with similar enzymatic activity have also been characterized [PMID 21169366].
   enzyme: alcohol dehydrogenase (NADP(+)), encoded by AT4G13180, AT3G03980
6. (E)-2-pentenal + NADPH + H+ => (E)-2-pentenol + NADP+ (EC 1.1.1; RXN-12297)
   enzyme: trans-2-pentenal reductase, encoded by AT1G54870; evidence: PMID 21169366. Note: ChlADR is an aldehyde reductase (ADR) that catalyzes the reduction of the carbonyl groups on saturated and alpha,beta-unsaturated aldehydes with 5 or more carbons in vitro. It is a member of the short-chain dehydrogenase/reductase (SDR) family of proteins [PMID 21169366]. The N-terminal region of this protein directs GFP to the chloroplast where where ChlADR likely helps to maintain the photosynthetic process by detoxifying reactive carbonyls formed during lipid peroxidation [PMID 21169366]. Interestingly, in vitro this protein is also able to reduce cis-3-hexenal, a major plant volatile compound that contributes to green leaf odor, as well as methylglyoxal, an α-dicarbonyl compound that is produced during glycolysis, fatty acid metabolism, and protein metabolism [PMID 21169366]. A second chloroplastic ADR as well as two cytosolic ADRs (SDR2 and SDR1) in Arabidopsis thaliana col with similar enzymatic activity have also been characterized [PMID 21169366].
   enzyme: trans-2-pentenal reductase, encoded by SDR2 (AT2G24190); evidence: PMID 21169366. Note: CytADR is an aldehyde reductase (ADR) that catalyzes the reduction of the carbonyl groups on saturated and alpha,beta-unsaturated aldehydes with 5 or more carbons in vitro. It is a member of the short-chain dehydrogenase/reductase (SDR) family of proteins [PMID 21169366]. It is believed that this enzyme localizes to the cytosol like the closely-related ADR protein where they likely help to detoxify reactive carbonyls [PMID 21169366]. Interestingly, in vitro this protein is also able to reduce methylglyoxal, an α-dicarbonyl compound that may be produced during glycolysis, fatty acid metabolism, and protein metabolism [PMID 21169366]. Two chloroplastic (AT1G54870 and ChlADR) as well as a second cytosolic ADR in Arabidopsis thaliana with similar enzymatic activity have also been characterized [PMID 21169366].
   enzyme: trans-2-pentenal reducatase, encoded by ChlADR (AT3G04000); evidence: PMID 21169366. Note: ChlADR is an aldehyde reductase (ADR) that catalyzes the reduction of the carbonyl groups on saturated and alpha,beta-unsaturated aldehydes with 5 or more carbons in vitro. It is a member of the short-chain dehydrogenase/reductase (SDR) family of proteins [PMID 21169366]. The N-terminal region of this protein directs GFP to the chloroplast where where ChlADR likely helps to maintain the photosynthetic process by detoxifying reactive carbonyls formed during lipid peroxidation [PMID 21169366]. Interestingly, in vitro this protein is also able to reduce (3Z)-hexenal, a major plant volatile compound that contributes to green leaf odor, as well as methylglyoxal, an α-dicarbonyl compound that is produced during glycolysis, fatty acid metabolism, and protein metabolism [PMID 21169366]. A second chloroplastic ADR as well as two cytosolic ADRs (SDR2 and SDR1) in Arabidopsis thaliana with similar enzymatic activity have also been characterized [PMID 21169366].
   enzyme: trans-2-pentenal reductase, encoded by AKR4C9 (AT2G37770); located in chloroplast; evidence: PMID 19616008, 21169366. Note: ChlAKR / AKR4C9 is an NADPH-dependent aldo-keto reductase that can act on a wide range of substrates in vitro, including sugars, steroids, and aromatic and aliphatic aldehydes [PMID 19616008]. The enzyme could act both to reduce and oxidize compounds. For example, it reduced several carbonyls (C3, C17. C20) and oxidized hydroxyl group (C17) on ketosteroids [PMID 19616008]. When tested against saturated and unsaturated aldehydes and ketones in a separate study, it only showed activity with aldehydes [PMID 21169366]. Some representative reactions catalyzed by this enzyme in vitro are shown, but, many other substrates have not been depicted. GFP-tagged AKR localizes to the chloroplast where where this enzyme likely helps to maintain the photosynthetic process by detoxifying reactive carbonyls formed during lipid peroxidation [PMID 21169366]. It may cooperate with other enzymes in that organelle, including AOR and the ChlADRs, such as AT1G54870, which share some over-lapping substrates. In general, AKR might have higher efficiency for reducing the aldehyde group of most substrates compared to the ChlADRs [PMID 21169366]. Interestingly, in vitro this protein is also able to reduce methylglyoxal, an α-dicarbonyl compound that may be produced during glycolysis, fatty acid metabolism, and protein metabolism [PMID 21169366]. Transcript levels for this enzyme rise in response to a number of stresses, including osmotic and oxidative stress [PMID 19616008]. To date, the precise enzymatic reaction, or suite of reactions, catalyzed by AKR4C9 in planta have not been determined, but, there is evidence that this enzyme plays a detoxifying role in periods of stress.
   enzyme: trans-pentenal reductase, encoded by SDR1 (AT3G61220); located in cytosol; evidence: PMID 18599651, 21169366. Note: CytADR/SDR1 is an aldehyde reductase (ADR) that catalyzes the reduction of the carbonyl groups on saturated and alpha,beta-unsaturated aldehydes with 5 or more carbons in vitro. It also shows some in vitro reductase activity against menthone and dehydrogenase activity with neomenthol, however, these compounds are not likely to represent physiological substrates because they may not occur naturally in Arabidopsis thaliana [PMID 18599651]. CytADR is a member of the short-chain dehydrogenase/reductase (SDR) family of proteins [PMID 21169366]. When expressed in E.coli, this enzyme can be purified as a monomer [PMID 18599651]. GFP-tagged CytADR appears to localize to the cytoplasm where it likely helps to detoxify reactive carbonyls [PMID 21169366]. The enzyme might also play a role in various plant defense responses based on the aberrant phenotypes of sdr1 mutant plants [PMID 18599651]. Two chloroplastic ADRs, AT1G54870 and ChlADR, as well as a second putative cytosolic ADR in Arabidopsis thaliana with similar enzymatic activity have also been characterized [PMID 21169366].
   enzyme: enzyme, encoded by AT4G13180, AT3G03980
7. trans-4-hexen-3-one + NADPH + H+ => hexan-3-one + NADP+ (EC 1.3.1; RXN-12296)
   enzyme: trans-4-hexen-3-one reductase, encoded by AOR (AT1G23740); evidence: PMID 21169366. Note: AOR is an alkenal/one oxidoreductase that acts on compounds with unsaturated αβ-carbonyls. The activity of this enzyme with a number of substrates was demonstrated in vitro using a truncated form of the protein that lacked approximately 80 of the first amino acids. This portion of the protein is variable between family members and likely encodes an N-terminal transit peptide for directing AOR to the chloroplast. AOR shows a preference for reducing the double bonds in small carbonyl compounds, especially in αβ-unsaturated ketones [PMID 21169366, 18633119]. AOR likely plays a role in detoxifying reactive carbonyls formed during lipid peroxidation to help protect the photosynthetic process [PMID 21169366]. Although it can act on a number of the short chain carbonyls that might damage biomolecules, such as acetoin and trans-4-hexen-3-one, it does not act on a number of other compounds, such as trans-2-hexenal, which must be detoxified by other enzymes, such as ChlAKR and ChlADR [PMID 21169366]. Arabidopsis possesses an enzyme with some overlapping actvity, AtAER, but, it belongs to a different tree in the medium-chain dehydrogenase / reductase superfamily and it localizes to the cytosol and nucleus [PMID 21169366, 16299173].
8. pent-1-en-3-one + NADPH + H+ => 1-pentan-3-one + NADP+ (EC 1.3.1; RXN-12295)
   enzyme: 1-penten-3-one reductase, encoded by AOR (AT1G23740); evidence: PMID 21169366. Note: AOR is an alkenal/one oxidoreductase that acts on compounds with unsaturated αβ-carbonyls. The activity of this enzyme with a number of substrates was demonstrated in vitro using a truncated form of the protein that lacked approximately 80 of the first amino acids. This portion of the protein is variable between family members and likely encodes an N-terminal transit peptide for directing AOR to the chloroplast. AOR shows a preference for reducing the double bonds in small carbonyl compounds, especially in αβ-unsaturated ketones [PMID 21169366, 18633119]. AOR likely plays a role in detoxifying reactive carbonyls formed during lipid peroxidation to help protect the photosynthetic process [PMID 21169366]. Although it can act on a number of the short chain carbonyls that might damage biomolecules, such as acetoin and trans-4-hexen-3-one, it does not act on a number of other compounds, such as trans-2-hexenal, which must be detoxified by other enzymes, such as ChlAKR and ChlADR [PMID 21169366]. Arabidopsis possesses an enzyme with some overlapping actvity, AtAER, but, it belongs to a different tree in the medium-chain dehydrogenase / reductase superfamily and it localizes to the cytosol and nucleus [PMID 21169366, 16299173].
9. but-3-en-2-one + NADPH + H+ => butan-2-one + NADP+ (EC 1.3.1; RXN-12293)
   enzyme: but-1-en-3-one reductase, encoded by AOR (AT1G23740); evidence: PMID 21169366. Note: AOR is an alkenal/one oxidoreductase that acts on compounds with unsaturated αβ-carbonyls. The activity of this enzyme with a number of substrates was demonstrated in vitro using a truncated form of the protein that lacked approximately 80 of the first amino acids. This portion of the protein is variable between family members and likely encodes an N-terminal transit peptide for directing AOR to the chloroplast. AOR shows a preference for reducing the double bonds in small carbonyl compounds, especially in αβ-unsaturated ketones [PMID 21169366, 18633119]. AOR likely plays a role in detoxifying reactive carbonyls formed during lipid peroxidation to help protect the photosynthetic process [PMID 21169366]. Although it can act on a number of the short chain carbonyls that might damage biomolecules, such as acetoin and trans-4-hexen-3-one, it does not act on a number of other compounds, such as trans-2-hexenal, which must be detoxified by other enzymes, such as ChlAKR and ChlADR [PMID 21169366]. Arabidopsis possesses an enzyme with some overlapping actvity, AtAER, but, it belongs to a different tree in the medium-chain dehydrogenase / reductase superfamily and it localizes to the cytosol and nucleus [PMID 21169366, 16299173].
10. (Z)-but-2-enal + NADPH + H+ => 1-butanal + NADP+ (EC 1.3.1; RXN-12292)
   enzyme: crotonaldehyde redutase, encoded by AOR (AT1G23740); evidence: PMID 21169366. Note: AOR is an alkenal/one oxidoreductase that acts on compounds with unsaturated αβ-carbonyls. The activity of this enzyme with a number of substrates was demonstrated in vitro using a truncated form of the protein that lacked approximately 80 of the first amino acids. This portion of the protein is variable between family members and likely encodes an N-terminal transit peptide for directing AOR to the chloroplast. AOR shows a preference for reducing the double bonds in small carbonyl compounds, especially in αβ-unsaturated ketones [PMID 21169366, 18633119]. AOR likely plays a role in detoxifying reactive carbonyls formed during lipid peroxidation to help protect the photosynthetic process [PMID 21169366]. Although it can act on a number of the short chain carbonyls that might damage biomolecules, such as acetoin and trans-4-hexen-3-one, it does not act on a number of other compounds, such as trans-2-hexenal, which must be detoxified by other enzymes, such as ChlAKR and ChlADR [PMID 21169366]. Arabidopsis possesses an enzyme with some overlapping actvity, AtAER, but, it belongs to a different tree in the medium-chain dehydrogenase / reductase superfamily and it localizes to the cytosol and nucleus [PMID 21169366, 16299173].

Genes (16): AT5G62420, AT1G65560, AKR4C11, AKR4C10, ChlAKR, AOR, AT1G54870, SDR2, AT3G04000, AT4G13180, AKR4C8, AT3G03980, SDR1, AT3G03350, AT3G05260, AT5G18210

Identifier: PWY-6786
Pathway class: Metabolic Clusters; Detoxification
Linked pathways: (3Z)-hexenal -> lipid peroxidation; (E)-2-pentenal -> lipid peroxidation; pent-1-en-3-one -> lipid peroxidation; (E)-2-hexenal -> lipd peroxidation; trans-4-hexen-3-one -> lipid peroxidation; but-3-en-2-one -> lipid peroxidation; (Z)-but-2-enal -> lipid peroxidation; acrolein -> lipid peroxidation
References: PMID 21169366, 19616008, 19578873

Summary:
Supporting evidence for this pathway in Arabidopsis thaliana col: Enzyme(s) that catalyzes one or more of the key reactions in this pathway were predicted in Arabidopsis thaliana col. Summary from MetaCyc: General Background Oxidative stress in plants often occurs in response to biotic and abiotic stresses. The reactive oxygen species that form under oxidative stress can damage numerous biomolecules, including proteins and lipids. The chloroplast, an organelle often subject to oxidative stress, contains a high proportion of linolenic and linoleic acids in its membrane. When these prevalent fatty acids undergo lipid peroxidation, a variety of short-chain carbonyls may be formed. A subset of these, α,β-unsaturated carbonyls, such as acrolein are known to cause damage to cells and tissues. In chloroplasts, this damage can threaten to disrupt to vital process of photosynthesis [PMID 18538576, 19578873, 12694595]. Therefore, several mechnisms for detoxifying these reactive carbonyl compounds are present in chloroplasts [PMID 21169366]. Glutathione-S-transferase (GST)-based modification of toxic compounds is one robust system that is supported by high levels of glutathione in the chloroplast. But, there is evidence that compounds such as acrolein reduce the rate of photosynthesis when glutathione needed for detoxification in not available to allow the function of several Calvin cycle enzymes [PMID 19578873]. The NADPH-dependent set of reactions depicted in this metabolic cluster provide another means for reducing the toxicity of reactive eletrophilic carbonyl compounds in the chloroplast [PMID 21169366, 19616008]. Similar pathways for detoxification are likely to exist in the mitochondria and cytosol, but, they will be carried out by a set of related enzymes present in those compartments [PMID 21169366]. About This Pathway Two different type of enzymatic activities that can be used to minimize the threat posed by reactive carbonyl compounds are shown in this metabolic cluster. AOR acts to reduce the the unsaturated bond on α,β-unsaturated carbonyls, leading to the production of saturated ketones and aldehydes. Although the action of this enzyme is important, it cannot detoxify the whole assortment of reactive carbonyl compounds on its own. First, it does not show strong activity against α,β-unsaturated carbonyls that have more than 5 carbons. Second, the saturated aldehydes produced by AOR can also be dangerous to the plant. Therefore, additional enzymes with over-lapping substrate specificities, namely, a chloroplastic aldo-keto reductase and chloroplastic aldehyde reductase contribute to the protection of this organelle by reducing the carbonyl groups on toxic compounds to yield the corresponding alcohols [PMID 21169366, 19616008].
